Relations of Homo sapiens CDC14B in HumanCyc, through Pathway Commons
These relations were computed from reaction records, so a cited paper may support only one of the underlying steps.

CDC14B catalyses a step that precedes the step catalysed by GALNT1 [PMID 7592619, 8690719]; GALNT10; GALNT11; GALNT12; GALNT13; GALNT14; GALNT15; GALNT16; GALNT17; GALNT18; GALNT2; GALNT3; GALNT4; GALNT5; GALNT6; GALNT7; GALNT8; GALNT9; GALNTL6; OGT [PMID 2137449]; SELENOO [PMID 30270044]; TPST1 [PMID 9501187]; TPST2.